Relations of Homo sapiens ZNF26 in Comparative Toxicogenomics Database, through Pathway Commons

ZNF26 is affected by 2,2',4,4'-Tetrabromodiphenyl ether [PMID 19095052]; 2-palmitoylglycerol [PMID 37199045]; 4-(ethoxymethylene)-2-phenyloxazol-5-one [PMID 23999411]; N(alpha)-methyl-L-tryptophan [PMID 31054353]; Resveratrol [PMID 23557933]; Selenium [PMID 19244175]; Vitamin E [PMID 19244175]; aristolochic acid A [PMID 33212167]; benzo[a]pyrene [PMID 27901495]; cadmium atom [PMID 35301059]; copper(II) sulfate [PMID 19549813]; cyclosporin A [PMID 20106945, 25562108]; hydrogen peroxide [PMID 18951874]; sunitinib [PMID 31533062]; theophylline [PMID 18951874]; urethane [PMID 28818685].